MNXR143968: reaction in the MetaNetX namespace

Reaction: UDP + calycosin-7-O-beta-D-glucoside = UDP-alpha-D-glucose + calycosin
Mass and charge balanced.
EC numbers: 2.4.1

The same reaction in each source database:
- MetaCyc RXN-16373: UDP-alpha-D-glucose + calycosin => calycosin 7-O-glucoside + UDP + H+
- ModelSEED rxn47717: UDP-glucose + H+ + Calycosin = UDP + 3'-hydroxy-4'-methoxyisoflavone-7-O-beta-D-glucoside
